trilobatin
Homo sapiens, Comparative Toxicogenomics Database, MeSH C000598619

Effects on cell and tissue processes:
- trilobatin results in decreased cellular metabolic process, in Liver, Cell Line, Tumor (PMID 26633321)
- trilobatin results in decreased cellular metabolic process, in Hep G2 Cells (PMID 26633321)
